Type: peptide

Targets:
OX1 receptor [HCRTR1] (agonist, full agonist; pEC50 6.1-7.3; human; PMID 12467628, 21362456)
OX2 receptor [HCRTR2] (agonist, full agonist, selective; pEC50 7.6-9.9; human; PMID 12467628, 21362456)

Ligand: [Ala11, D-Leu15]orexin-B